Data on one enzyme class from the literature (BRENDA) (part 5 of 7)
Reaction: Selective hydrolysis of -Xaa-Xaa-/-Yaa- bonds in which each of the Xaa can be either Arg or Lys and Yaa can be either Ser or Ala

Nguyen, T.; Lee, S.; Wang, H.; Chen, H.; Wu, Y.; Lin, S.; Kim, D.; Kim, D. In vitro evaluation of novel inhibitors against the NS2B-NS3 protease of dengue fever virus type 4 (2013), Molecules, 18, 15600-15612.
Organisms: Dengue virus
Substrates and products: benzoyl-Nle-Lys-Arg-Arg-4-methylcoumarin 7-amide + H2O -> benzoyl-Nle-Lys-Arg-Arg + 7-amino-4-methylcoumarin
Inhibitors (-): 2-([[3,6-bis(2,6-dimethylphenyl)-7-oxo-2-thioxo-2,3,6,7-tetrahydro[1,3]thiazolo[4,5-d]pyrimidin-5-yl]sulfanyl]methyl)-7-chloro-4H-pyrido[1,2-a]pyrimidin-4-one; 4-[3-acetyl-5-(2-phenylquinolin-4-yl)-2,3-dihydro-1,3,4-oxadiazol-2-yl]benzoic acid; 5-[(4-chloro-3-nitro-1H-pyrazol-1-yl)methyl]-N-[1-[2-(diethylamino)ethyl]-1H-benzimidazol-2-yl]furan-2-carboxamide
Ki: 0.0034 mM for 2-([[3,6-bis(2,6-dimethylphenyl)-7-oxo-2-thioxo-2,3,6,7-tetrahydro[1,3]thiazolo[4,5-d]pyrimidin-5-yl]sulfanyl]methyl)-7-chloro-4H-pyrido[1,2-a]pyrimidin-4-one (serotype 4, pH 7.5, 37°C); 0.004 mM for 5-[(4-chloro-3-nitro-1H-pyrazol-1-yl)methyl]-N-[1-[2-(diethylamino)ethyl]-1H-benzimidazol-2-yl]furan-2-carboxamide (serotype 4, pH 7.5, 37°C); 0.0049 mM for 4-[3-acetyl-5-(2-phenylquinolin-4-yl)-2,3-dihydro-1,3,4-oxadiazol-2-yl]benzoic acid (serotype 4, pH 7.5, 37°C)
IC50: 0.0039 mM for 2-([[3,6-bis(2,6-dimethylphenyl)-7-oxo-2-thioxo-2,3,6,7-tetrahydro[1,3]thiazolo[4,5-d]pyrimidin-5-yl]sulfanyl]methyl)-7-chloro-4H-pyrido[1,2-a]pyrimidin-4-one (serotype 4, pH 7.5, 37°C); 0.0125 mM for 4-[3-acetyl-5-(2-phenylquinolin-4-yl)-2,3-dihydro-1,3,4-oxadiazol-2-yl]benzoic acid (serotype 4, pH 7.5, 37°C); 0.0156 mM for 5-[(4-chloro-3-nitro-1H-pyrazol-1-yl)methyl]-N-[1-[2-(diethylamino)ethyl]-1H-benzimidazol-2-yl]furan-2-carboxamide (serotype 4, pH 7.5, 37°C)
KM: 0.0016 mM for benzoyl-Nle-Lys-Arg-Arg-4-methylcoumarin 7-amide (pH 7.5, 37°C)
Specific activity: 59.3 µmol/min/mg (pH 7.5, 37°C)
Subunits: x * 45000, NS2B-NS3pro complex, SDS-PAGE
Molecular weight: 45000 Da (x * 45000, NS2B-NS3pro complex, SDS-PAGE)
Crystal structure: molecular docking of compound 22 shows hydrophobic interactions with Trp50, His51, Arg54, Arg73, Asn74, Asp75, Asn152, and Gly153. The O2 atom of pyrimidine group of compound 22 has two H-bonds, one with the hydroxyl group of Ser135 at 2.76 A and the other with amine group of Asn152 at 2.84 A
Cloning: expession in Pichia pastoris

Ang, M.J.; Li, Z.; Lim, H.A.; Ng, F.M.; Then, S.W.; Wee, J.L.; Joy, J.; Hill, J.; Chia, C.S. A P2 and P3 substrate specificity comparison between the Murray Valley encephalitis and West Nile virus NS2B/NS3 protease using C-terminal agmatine dipeptides (2014), Peptides, 52, 49-52.
Organisms: Murray Valley encephalitis virus, West Nile virus
Substrates and products: enzyme is highly specific toward lysines at the P2 and P3 positions [West Nile virus, Murray Valley encephalitis virus]; Pyr-Arg-Thr-Lys-Arg-4-methylcoumarin 7-amide + H2O -> Pyr-Arg-Thr-Lys-Arg + 7-amino-4-methylcoumarin [Murray Valley encephalitis virus]; pyroglutamic acid-Arg-Thr-Lys-Arg-4-methylcoumarin 7-amide + H2O -> pyroglutamic acid-Arg-Thr-Lys-Arg + 7-amino-4-methylcoumarin [West Nile virus]
Inhibitors (-): acetyl-Ala-Arg-agmatine [Murray Valley encephalitis virus, West Nile virus]; acetyl-Ala-Lys-agmatine [Murray Valley encephalitis virus, West Nile virus]; acetyl-Arg-Lys-agmatine [Murray Valley encephalitis virus, West Nile virus]; acetyl-Lys-Lys-agmatine [Murray Valley encephalitis virus, West Nile virus]; acetyl-Trp-Lys-agmatine [Murray Valley encephalitis virus, West Nile virus]
IC50: 0.0168 mM for acetyl-Lys-Lys-agmatine (pH 8.0, 25°C) [Murray Valley encephalitis virus]; 0.0187 mM for acetyl-Lys-Lys-agmatine (pH 8.0, 25°C) [West Nile virus]; 0.0237 mM for acetyl-Arg-Lys-agmatine (pH 8.0, 25°C) [Murray Valley encephalitis virus]; 0.0268 mM for acetyl-Trp-Lys-agmatine (pH 8.0, 25°C) [Murray Valley encephalitis virus]; 0.0271 mM for acetyl-Arg-Lys-agmatine (pH 8.0, 25°C) [West Nile virus]; 0.0305 mM for acetyl-Trp-Lys-agmatine (pH 8.0, 25°C) [West Nile virus]; 0.0312 mM for acetyl-Ala-Lys-agmatine (pH 8.0, 25°C) [Murray Valley encephalitis virus]; 0.0382 mM for acetyl-Ala-Lys-agmatine (pH 8.0, 25°C) [West Nile virus]; 0.0471 mM for acetyl-Ala-Arg-agmatine (pH 8.0, 25°C) [Murray Valley encephalitis virus]; 0.0532 mM for acetyl-Ala-Arg-agmatine (pH 8.0, 25°C) [West Nile virus]

Huang, Q.; Li, Q.; Joy, J.; Chen, A.S.; Ruiz-Carrillo, D.; Hill, J.; Lescar, J.; Kang, C. Lyso-myristoyl phosphatidylcholine micelles sustain the activity of Dengue non-structural (NS) protein 3 protease domain fused with the full-length NS2B (2013), Protein Expr. Purif., 92, 156-162.
Organisms: Dengue virus
Substrates and products: benzoyl-Nle-Lys-Arg-Arg-4-methylcoumarin 7-amide + H2O -> benzoyl-Nle-Lys-Arg-Arg + 7-amino-4-methylcoumarin
Cloning: expression in Escherichia coli
Purification: expression and purification of a natural form of DENV protease containing the full-length NS2B protein and the protease domain of NS3. Purified protein in lyso-myristoyl phosphatidylcholine, Fos-14 and Fos15 exhibits protease activity, while almost no activity is observed in Lyso-myristoyl phosphatidylglycerol micelles. The purified protease also exhibits self-cleavage activity when it is purified in lyso-myristoyl phosphatidylcholine micelles, but not in other detergent micelles
Application: synthesis (expression and purification of a natural form of DENV protease containing the full-length NS2B protein and the protease domain of NS3. The protease is expressed in Escherichia coli and purified in detergent micelles necessary for its folding. This purified protein is active in detergent micelles such as lyso-myristoyl phosphatidylcholine)

Hill, M.E.; Kumar, A.; Wells, J.A.; Hobman, T.C.; Julien, O.; Hardy, J.A. The unique cofactor region of zika virus NS2B-NS3 protease facilitates cleavage of key host proteins (2018), ACS Chem. Biol., 13, 2398-2405 .
Organisms: Zika virus
Natural substrates and products: ATG16L1 + H2O -> ? (human autophagy-related protein 16-1, high activity); eIF4G1 protein + H2O -> ? (human eukaryotic translation initiation factor 4 gamma 1, high activity)
Substrates and products: ATG16L1 + H2O -> ? (human autophagy-related protein 16-1); eIF4G1 protein + H2O -> ? (human eukaryotic translation initiation factor 4 gamma 1); identification of 31 human proteins that are cleaved by the NS2B-NS3 protease. The cofactor NS2B is the principal determinant in ZVP substrate selection
Cofactors: NS2B cofactor (the unique cofactor region of zika virus NS2B-NS3 protease facilitates cleavage of key host proteins. The NS2B cofactor region from Zika virus protease is essential for recognition of host cell substrates. Replacing the NS2B region in another flavivirus protease enabled recognition of novel Zika-specific substrates by hybrid proteases, suggesting that the cofactor is the principal determinant in ZVP substrate selection)
Function: the unique cofactor region of zika virus NS2B-NS3 protease facilitates cleavage of key host proteins; physiological function (autophagy-related protein 16-1 (ATG16L1) and eukaryotic translation initiation factor 4 gamma 1 (eIF4G1) are dramatically depleted during Zika virus infection. ATG16L1 and eIF4G1 mediate type-II interferon production and host-cell translation, respectively, likely aiding immune system evasion and driving the Zika life cycle)

Luo, D.; Vasudevan, S.G.; Lescar, J. The flavivirus NS2B-NS3 protease-helicase as a target for antiviral drug development (2015), Antiviral Res., 118, 148-158 .
Organisms: Dengue virus type 2, Dengue virus type 2 Thailand/16681/1984, Dengue virus type 3, Dengue virus type 3 Martinique/1243/1999, Dengue virus type 4, Dengue virus type 4 Thailand/0348/1991, dengue virus type I, dengue virus type I Nauru/West Pac/1974, Japanese encephalitis virus, Japanese encephalitis virus SA-14, Kokobera virus, Kunjin virus, Kunjin virus MRM61C, Murray Valley encephalitis virus, Murray Valley encephalitis virus MVE-1-51, West Nile virus, Yellow fever virus, Yellow fever virus 17D vaccine
Cofactors: NS2B cofactor (N-terminal region of NS3 and its cofactor NS2B constitute the protease. To function as an active enzyme, the NS3 protease requires the NS2B cofactor. NS2B is an integral membrane protein of 14 kDa that contains three domains: two trans-membrane segments located at the N- and C-termini and a central region of 47 amino acids (spanning amino-acids 49-96) that acts as an essential protein cofactor of the NS3 protease) [Japanese encephalitis virus, Dengue virus type 4, Yellow fever virus, West Nile virus, Murray Valley encephalitis virus, Kunjin virus, Dengue virus type 2, dengue virus type I, Dengue virus type 3, Kokobera virus]
Inhibitors (-): Aprotinin (bovine pancreatic trypsin inhibitor, BPTI) [Dengue virus type 3, West Nile virus]; enzyme ligand binding structure analysis [Dengue virus type 2, Dengue virus type 3, Dengue virus type 4, dengue virus type I, Japanese encephalitis virus, Kokobera virus, Kunjin virus, Murray Valley encephalitis virus, West Nile virus, Yellow fever virus]
Function: enzyme ligand binding structure analysis, three-dimensional enzyme structure analysis [Japanese encephalitis virus, Dengue virus type 4, Yellow fever virus, West Nile virus, Murray Valley encephalitis virus, Kunjin virus, Dengue virus type 2, dengue virus type I, Dengue virus type 3, Kokobera virus]; physiological function (the N-terminal region of NS3 and its cofactor NS2B constitute the protease that cleaves the viral polyprotein. The NS3 C-terminal domain possesses RNA helicase, nucleoside and RNA triphosphatase activities and is involved both in viral RNA replication and virus particle formation. NS2B-NS3 protein plays multiple roles in the virus life cycle. NS2B-NS3 serves as a hub for the assembly of the flavivirus replication complex and also modulates viral pathogenesis and the host immune response) [Japanese encephalitis virus, Dengue virus type 4, Yellow fever virus, West Nile virus, Murray Valley encephalitis virus, Kunjin virus, Dengue virus type 2, dengue virus type I, Dengue virus type 3, Kokobera virus]
Localisation: the flavivirus NS3 protein is associated with the endoplasmic reticulum membrane via its close interaction with the central hydrophilic region of the NS2B integral membrane protein [Japanese encephalitis virus, Dengue virus type 4, Yellow fever virus, West Nile virus, Murray Valley encephalitis virus, Kunjin virus, Dengue virus type 2, dengue virus type I, Dengue virus type 3, Kokobera virus]
Crystal structure: analysis of enzyme structure, PDB ID 2QEQ [Kunjin virus]; analysis of enzyme structure, PDB ID 2Z83 [Japanese encephalitis virus]; analysis of enzyme structures, PDB IDs 1YKS and 1YMF [Yellow fever virus]; analysis of enzyme structures, PDB IDs 2FOM, 2M9P, 2M9Q, 2BHR, and 2BMF [Dengue virus type 2]; analysis of enzyme structures, PDB IDs 2JLQ, 2JLR, 2JLU, 2JLV, 2JLW, 2JLX, 2JLY, 2JLZ, 2WHX, 2WZQ, and 2VBC [Dengue virus type 4]; analysis of enzyme structures, PDB IDs 2V6I and 2V6J [Kokobera virus]; analysis of enzyme structures, PDB IDs 2V8O and 2WV9 [Murray Valley encephalitis virus]; analysis of enzyme structures, PDB IDs 2YOL, 3E90, 2FP7, 2IJO, and 2GGV [West Nile virus]; analysis of enzyme structures, PDB IDs 3L6P and 3LKW [dengue virus type I]; analysis of enzyme structures, PDB IDs 3U1I and 3U1J [Dengue virus type 3]
Application: drug development (flavivirus NS2B-NS3 protease-helicase is a target for antiviral drug development) [Japanese encephalitis virus, Dengue virus type 4, Yellow fever virus, West Nile virus, Murray Valley encephalitis virus, Kunjin virus, Dengue virus type 2, dengue virus type I, Dengue virus type 3, Kokobera virus]

Rut, W.; Zhang, L.; Kasperkiewicz, P.; Poreba, M.; Hilgenfeld, R.; Drag, M. Extended substrate specificity and first potent irreversible inhibitor/activity-based probe design for Zika virus NS2B-NS3 protease (2017), Antiviral Res., 139, 88-94 .
Organisms: Zika virus
Substrates and products: Ac-Arg-Lys-Lys-Arg-7-amido-4-carbamoylmethylcoumarin + H2O -> ?; Ac-D-Arg-Lys-Orn-Arg(Me)-7-amido-4-carbamoylmethylcoumarin + H2O -> ?; Ac-D-Arg-Lys-Orn-Arg-7-amido-4-carbamoylmethylcoumarin + H2O -> ? (substrate profiling of the P1 position using Ac-Ala-Arg-Leu-X-7-amido-4-carbamoylmethylcoumarin (X is natural or unnatural amino acid)); Ac-D-Lys-Lys-Orn-Arg-7-amido-4-carbamoylmethylcoumarin + H2O -> ?; Ac-Nle-Lys-Lys-Arg-7-amido-4-carbamoylmethylcoumarin + H2O -> ?; analysis of substrate specificity at substrate positions P1, P2, P3, and P4, and cleavage site parameters, detailed overview. Enzyme cleavage sequence is Ac-Ala-Arg-Leu-X-7-amido-4-carbamoylmethylcoumarin (X is a natural or nonnatural amino acid). The P4-P1 optimal sequence is D-Arg-Lys-Orn-Arg. Most preferred amino acid residues at P1 are L-Arg(Me) and L-Arg. At P2, the NS2B-NS3 protease displays also a very high level of specificity. The most preferred amino acids are the non-proteinogenic L-Orn (100%) and L-Arg(Z)2 (40%). Natural amino acids interact significantly weaker with the S2 pocket, and only L-Lys and L-Arg are recognized (38% and 17%, respectively). Similarly to the S2 and S1 pockets, the S3 site exhibits very narrow specificity. L-Lys is the most preferentially recognized residue at P3 among all tested amino acids. Other amino acids such as L-Orn, L-Arg, L-Arg(Z)2, L-hArg, L-Agp or L-Phe(guan) are recognized with significantly lower affinity. However, all these amino acids have basic side chains. The S4 site exhibits very broad substrate specificity. Almost all amino acids, including unnatural ones, are recognized at the same level at P4 position
KM: 0.00418 mM for Ac-Arg-Lys-Lys-Arg-7-amido-4-carbamoylmethylcoumarin (pH 8.5, 22°C); 0.0042 mM for Ac-D-Arg-Lys-Orn-Arg-7-amido-4-carbamoylmethylcoumarin (pH 8.5, 22°C); 0.006 mM for Ac-D-Arg-Lys-Orn-Arg(Me)-7-amido-4-carbamoylmethylcoumarin (pH 8.5, 22°C); 0.00799 mM for Ac-D-Lys-Lys-Orn-Arg-7-amido-4-carbamoylmethylcoumarin (pH 8.5, 22°C); 0.01385 mM for Ac-Nle-Lys-Lys-Arg-7-amido-4-carbamoylmethylcoumarin (pH 8.5, 22°C)
kcat: 1.08 s-1 for Ac-Arg-Lys-Lys-Arg-7-amido-4-carbamoylmethylcoumarin (pH 8.5, 22°C); 4.4 s-1 for Ac-Nle-Lys-Lys-Arg-7-amido-4-carbamoylmethylcoumarin (pH 8.5, 22°C); 4.64 s-1 for Ac-D-Arg-Lys-Orn-Arg-7-amido-4-carbamoylmethylcoumarin (pH 8.5, 22°C); 5.43 s-1 for Ac-D-Arg-Lys-Orn-Arg(Me)-7-amido-4-carbamoylmethylcoumarin (pH 8.5, 22°C); 7.99 s-1 for Ac-D-Lys-Lys-Orn-Arg-7-amido-4-carbamoylmethylcoumarin (pH 8.5, 22°C)
kcat/KM: 258.37 mM-1 s-1 for Ac-Arg-Lys-Lys-Arg-7-amido-4-carbamoylmethylcoumarin (pH 8.5, 22°C); 317.69 mM-1 s-1 for Ac-Nle-Lys-Lys-Arg-7-amido-4-carbamoylmethylcoumarin (pH 8.5, 22°C); 905 mM-1 s-1 for Ac-D-Arg-Lys-Orn-Arg(Me)-7-amido-4-carbamoylmethylcoumarin (pH 8.5, 22°C); 1000 mM-1 s-1 for Ac-D-Lys-Lys-Orn-Arg-7-amido-4-carbamoylmethylcoumarin (pH 8.5, 22°C); 1104.76 mM-1 s-1 for Ac-D-Arg-Lys-Orn-Arg-7-amido-4-carbamoylmethylcoumarin (pH 8.5, 22°C)
pH optimum: 8.5 (assay at)
Temperature optimum: 22 °C (assay at room temperature)

Shiryaev, S.A.; Farhy, C.; Pinto, A.; Huang, C.T.; Simonetti, N.; Elong Ngono, A.; Dewing, A.; Shresta, S.; Pinkerton, A.B.; Cieplak, P.; Strongin, A.Y.; Terskikh, A.V. Characterization of the Zika virus two-component NS2B-NS3 protease and structure-assisted identification of allosteric small-molecule antagonists (2017), Antiviral Res., 143, 218-229 .
Organisms: Zika virus
Substrates and products: human neural transcription factor Sox2 + H2O -> ? (the substrate protein exhibits likely cleavage sites for NS2B-NS3pro: K95RLR-A99 and R110PRRK-T115); no activity with human maltose binding protein; Pyr-Arg-Thr-Lys-Arg-7-amido-4-methylcoumarin + H2O -> Pyr-Arg-Thr-Lys-Arg + 7-amino-4-methylcoumarin
Inhibitors (-): 5,6-dichloro-2H-triazolo[4,5-b]pyrazine (NSC157058, the inhibitor decreases ZIKV infection in mice); 6-(4-chlorophenyl)-3-[[3-[[6-(4-chlorophenyl)-[1,2,4]triazolo[3,4-b][1,3,4]thiadiazol-3-yl]methoxy]phenoxy]methyl]-[1,2,4]triazolo[3,4-b][1,3,4]thiadiazole (NSC716903); Aprotinin (a 60-amino acid bovine pancreatic trypsin inhibitor and an efficient inhibitor of ZIKV NS2B-NS3pro); identification of structural scaffolds for allosteric small-molecule inhibitors of this protease, overview. Molecular modeling of the protease-inhibitor complexes suggests that these compounds bind to the druggable cavity in the NS2B-NS3 protease interface and affect productive interactions of the protease domain with its cofactor. The most potent compound demonstrate efficient inhibition of ZIKV propagation in vitro in human fetal neural progenitor cells and in vivo in SJL mice. Docking study and in silico modeling of ZIKV NS2B-NS3pro complexed with inhibitors; N-[4-[5-(4-acetamidophenyl)pentyl]phenyl]acetamide (NSC86414)
Ki: 0.00007 mM for Aprotinin (pH 8.0, 20°C); 0.00082 mM for 5,6-dichloro-2H-triazolo[4,5-b]pyrazine (pH 8.0, 20°C)
Function: structure-function studies of ZIKV NS2B-NS3 protease; physiological function (NS2B-NS3 protease consists of the NS2B cofactor and the NS3 protease domain and is essential for cleavage of the ZIKV polyprotein precursor and generation of fully functional viral proteins. Cell toxicity assays. The enzyme cleaves human Sox2 protein, which plays a critical role in neural stem cells by maintaining the activity of multiple genes involved in self-renewal and by priming the epigenetic landscape for the onset of neuronal differentiation. Sox2 is cleaved by ZIKV NS2B-NS3pro only at a very high enzyme/substrate ratio Sox2 insufficiency results in a plethora of developmental neuronal malformations in the human brain)
pH optimum: 8 (assay at)
Temperature optimum: 20 °C (assay at)

Zhu, L.; Yang, J.; Li, H.; Sun, H.; Liu, J.; Wang, J. Conformational change study of dengue virus NS2B-NS3 protease using 19F NMR spectroscopy (2015), Biochem. Biophys. Res. Commun., 461, 677-680 .
Organisms: Dengue virus type 2
Cofactors: NS2B cofactor (The dengue virus NS2B-NS3 protease (NS2B-NS3p), an important antiviral target for drug development, has been reported to adopt an open or closed conformation in crystal structures with different NS2B C-terminus (NS2Bc) positioning. NS2Bc departs from NS3p in the open conformation, but it forms tight interactions with NS3p in the closed conformation)
Inhibitors (-): Bovine pancreatic trypsin inhibitor (BPTI)
Function: the enzyme is a complex of NS2B cofactor and NS3 protein. It adopts an open or closed conformation in crystal structures with different NS2B C-terminus (NS2Bc) positioning. In solution, NS2B-NS3p forms a mixture of open, closed and maybe other intermediate conformations. Analysis of the conformational changes using 19F NMR spectroscopy and enzyme mutant H51A/S75C. Low pH or bovine pancreatic trypsin inhibitor (BPTI) binding promote the conformation change from open to closed, showing the importance of charge forces in the interaction between NS2Bc and NS3p. NS3p residue His51 plays a crucial role in the pH-dependent conformational exchange by charge interacting with NS2Bc
Variants: H51A (site-directed mutagenesis, the mutation of NS3 protein impairs the charge interaction and the pH dependence of the conformational changes. It stabilizes the open conformation, while the addition of BPTI still converts NS2B-NS3p from open to closed conformation); H51A/S75C (complex mutations); S75C (site-directed mutagenesis, the mutation of NS2B protein)
Cloning: recombinant expression of His-tagged enzyme complex mutant H51A/S75C in Escherichia coli strain BL21(DE3)
Purification: recombinant His-tagged enzyme complex mutant H51A/S75C from Escherichia coli strain BL21(DE3) by nickel affinity chromatography and gel filtration
Application: drug development (the dengue virus NS2B-NS3 protease (NS2B-NS3p) is an important antiviral target for drug development)

Aguilera-Pesantes, D.; Robayo, L.E.; Mendez, P.E.; Mollocana, D.; Marrero-Ponce, Y.; Torres, F.J.; Mendez, M.A. Discovering key residues of dengue virus NS2b-NS3-protease new binding sites for antiviral inhibitors design (2017), Biochem. Biophys. Res. Commun., 492, 631-642 .
Organisms: Dengue virus type 3
Cofactors: NS2B cofactor
Inhibitors (-): structure-based identification of key residues and binding sites for inhibitor binding, design of non-competitive inhibitors for Dengue virus type 3 NS2b-NS3-protease, overview. The identified residues include 1. amino acids close to the beta sheet-loop-beta sheet known to be important in its closed conformation for NS2b 2. residues close to the active site, 3. several residues evenly spread on the NS2b-NS3 contact surface, and 4. some inner residues most likely related to the overall stability of the protease. Computational alanine scanning mutagenesis and similarity analysis based on sequence and structure homology, modeling. On the DENV NS3 protease, the residues Tyr23, Gly37, Phe46, Thr48, His51, Thr53, Leu58, Asp75, Tyr79, Trp89, and Thr156 are identified as class A and as the eleven highest ranked residues by both MLP models Dengue virus type 3
Function: physiological function the NS2B-NS3 protease is essential for the dengue virus (DENV) replication process
Application: drug development the essential enzyme is a target for drug design

Kuiper, B.D.; Slater, K.; Spellmon, N.; Holcomb, J.; Medapureddy, P.; Muzzarelli, K.M.; Yang, Z.; Ovadia, R.; Amblard, F.; Kovari, I.A.; Schinazi, R.F.; Kovari, L.C. Increased activity of unlinked Zika virus NS2B/NS3 protease compared to linked Zika virus protease (2017), Biochem. Biophys. Res. Commun., 492, 668-673 .
Organisms: Zika virus, Zika virus Puerto Rico isolate
Cofactors: NS2B cofactor (the NS2B cofactor is covalently linked to the NS3 protease domain via a Gly-Gly-Gly-Gly-Ser-Gly-Gly-Gly-Gly (G4SG4) linker) [Zika virus]
Inhibitors (-): N2-(thiophen-2-ylcarbonyl)-L-arginyl-N-[(1S)-2-amino-2-oxo-1-(4-[[4-(trifluoromethyl)benzyl]oxy]phenyl)ethyl]-L-lysinamide (the compound inhibits both unlinked and linked protease with similar potency) [Zika virus]
IC50: 0.00104 mM for N2-(thiophen-2-ylcarbonyl)-L-arginyl-N-[(1S)-2-amino-2-oxo-1-(4-[[4-(trifluoromethyl)benzyl]oxy]phenyl)ethyl]-L-lysinamide (recombinant linked protease, pH 8.5, 37°C) [Zika virus]; 0.00106 mM for N2-(thiophen-2-ylcarbonyl)-L-arginyl-N-[(1S)-2-amino-2-oxo-1-(4-[[4-(trifluoromethyl)benzyl]oxy]phenyl)ethyl]-L-lysinamide (recombinant unlinked protease, pH 8.5, 37°C) [Zika virus]
Function: increased activity of unlinked Zika virus NS2B/NS3 protease compared to linked Zika virus protease. Enzyme structure homology modeling and molecular dynamics simulations of linked and unlinked protease, overview [Zika virus]; physiological function (the ZIKV NS2B/NS3 protease is responsible for cleavage of the viral polyprotein at five sites) [Zika virus]
Variants: R95*A/R29G (construction of a complex containing residues 45 to 95 of the NS2B cofactor linked via a Gly-Gly-Gly-Gly-Ser-Gly-Gly-Gly-Gly (G4SG4) linker to the NS3 protease to avoid auto-proteolysis and create the linked protease, the last arginine residue of the NS2B cofactor before the G4SG4 linker is mutated to alanine (R95*A), and arginine 29 of the NS3 protease domain is mutated to glycine (R29G)) [Zika virus]
pH optimum: 8.5 (assay at) [Zika virus]
Temperature optimum: 37 °C (assay at) [Zika virus]
Cloning: recombinant overexpression of His6-SUMO-tagged linked and unlinked NS3-NS2B(45-95) complex linked via G4SG4 linker in Escherichia coli strain BL21 Codon Plus (DE3) [Zika virus]
Purification: recombinant His6-SUMO-tagged linked and unlinked NS3-NS2B(45-95) complex linked from Escherichia coli strain BL21 Codon Plus (DE3) by nickel affinity chromatography, tag cleavage by yeast SUMO Protease 1, followed by another step of nickel affinity chromatography, and gel filtration [Zika virus]

Balajee, R.; Srinivasadesikan, V.; Sakthivadivel, M.; Gunasekaran, P. In silico screening, alanine mutation, and DFT approaches for identification of NS2B/NS3 protease inhibitors (2016), Biochem. Res. Int., 2016, 7264080 .
Organisms: Dengue virus type 2
Inhibitors (-): (1'R,2R,4'S,6S,8'R,10'E,12'S,14'E,16'E,21'R)-6-[(2S)-butan-2-yl]-12'-[[(2R,4S,5R,6R)-5-[[(2S,4S,5R,6S)-4,5-dihydroxy-6-methyltetrahydro-2H-pyran-2-yl]oxy]-4,6-dihydroxytetrahydro-2H-pyran-2-yl]oxy]-21',24'-dihydroxy-11',22'-dimethyl-3,4,5,6-tetrahydro-2'H-spiro[pyran-2,6'-[3,7,19]trioxatetracyclo[15.6.1.14,8.020,24]pentacosa[10,14,16,22]tetraen]-2'-one; (2aE,4E,5'S,6S,6'S,7S,8E,11R,13S,15S,17aS,20Z,20aR)-6'-cyclohexyl-20b-hydroxy-5',6,8,11,19-pentamethyl-20-(methylimino)-17-oxo-3',4',5',6,6',10,11,14,15,17,17a,20,20a,20b-tetradecahydro-2H,7H-spiro[11,15-methanofuro[4,3,2-pq][2,6]benzodioxacyclooctadecine; 1-(3-[[2-(1H-benzimidazol-2-yl)hydrazinyl]methyl]-4-hydroxy-5-[(E)-[2-(3H-indol-2-yl)hydrazinylidene]methyl]phenyl)butane-1,2-dione; 1-[(4-[2-[5-(4-fluorophenyl)-3-(thiophen-2-yl)-4,5-dihydro-1H-pyrazol-1-yl]-1,3-thiazol-4-yl]phenyl)sulfonyl]piperidine; 1-[5-[(4-chloro-5-methyl-3-nitro-1H-pyrazol-1-yl)methyl]furan-2-yl]-2-[1-[2-(diethylamino)ethyl]-1H-benzimidazol-2-yl]ethanone; 2-(3,4-dihydroxyphenyl)-3,5,7-trihydroxy-4H-chromen-4-one; 2-[(E)-[2-(3-bromophenyl)hydrazinylidene]methyl]-N'-[(1E)-2-phenylethylidene]quinoline-4-carbohydrazide; 2-[1-(5-methyl-1,3,4-oxadiazol-2-yl)ethyl]-1,2-benzothiazol-3(2H)-one; 3-[(8-benzoyl-1-methyl[1,2,4]triazolo[4,3-a]quinoxalin-4-yl)amino]benzoic acid; 3-[[6-(3-fluorophenyl)pyridazin-3-yl]amino]-N-[2-(piperidin-1-yl)ethyl]benzamide; 4-[3-acetyl-5-(2-phenylquinolin-4-yl)-2,3-dihydro-1,3,4-oxadiazol-2-yl]benzoic acid; 4-[[3-(azepan-1-yl)-6-oxo-6H-anthra[1,9-cd][1,2]oxazol-5-yl]amino]butanoic acid; 7-[(1,3-benzothiazol-2-ylamino)(2-hydroxyphenyl)methyl]quinolin-8-ol; 7-[(1,3-benzothiazol-2-ylamino)(phenyl)methyl]quinolin-8-ol; 7-[(3-hydroxyphenyl)(1,3-thiazol-2-ylamino)methyl]quinolin-8-ol; 7-[1-(methylamino)ethyl]quinolin-8-ol; cyclo-[L-Pro-L-Phe-L-Leu-L-Lys-Gly-L-Val-L-Tyr-L-Glu-L-Asp-L-Phe-L-Phe-Gly]; diphenyl [2-(4-aminophenyl)-1-[[(benzyloxy)carbonyl]amino]ethyl]phosphonate; in silico screening, alanine mutation, and density functional theory approaches for identification of NS2B/NS3 protease inhibitors, using molecular docking, free energy calculations, and simulation protocols in computational inhibitor screening, determination of ligand binding affinitites and protein interactions, overview; N'-(2-ethylhexyl)-N'-(6-[N'-[N-(3-methylheptan-2-yl)carbamimidoyl]carbamimidamido]hexyl)imidodicarbonimidic diamide (non-preferred name); N-benzyl-N,N-dimethyl-2-[2-[4-(2,2,3-trimethylpentan-3-yl)phenoxy]ethoxy]ethanaminium
Function: physiological function (the complex of NS2B and NS3 (NS2B/NS3) in the serine protease enzyme is essential for viral replication)
Localisation: membrane (integral membrane protein)
Subunits: heterodimer (the biologically active viral protease of NS2B/NS3 complex is termed as heterodimeric)

Hill, M.E.; Yildiz, M.; Hardy, J.A. Cysteine disulfide traps reveal distinct conformational ensembles in dengue virus NS2B-NS3 protease (2019), Biochemistry, 58, 776-787 .
Organisms: Dengue virus type 2, Dengue virus type 2 Thailand/16681/1984
Substrates and products: N-acetyl-Gly-Arg-Arg-7-amido-4-methylcoumarin + H2O -> N-acetyl-Gly-Arg-Arg + 7-amino-4-methylcoumarin [Dengue virus type 2, Dengue virus type 2 Thailand/16681/1984]
Cofactors: NS2B cofactor (protein required for proteolytic activity) [Dengue virus type 2]
KM: kinetics of cysteine-substituted mutant variants [Dengue virus type 2]; 0.03 mM for N-acetyl-Gly-Arg-Arg-7-amido-4-methylcoumarin (pH 8.5, 37°C, recombinant linked form mutant A125C/V162C) [Dengue virus type 2]; 0.03 mM for N-acetyl-Gly-Arg-Arg-7-amido-4-methylcoumarin (pH 8.5, 37°C, recombinant linked form mutant S75C/K117C) [Dengue virus type 2]; 0.04 mM for N-acetyl-Gly-Arg-Arg-7-amido-4-methylcoumarin (pH 8.5, 37°C, recombinant linked form mutant I73C/P106C) [Dengue virus type 2]; 0.04 mM for N-acetyl-Gly-Arg-Arg-7-amido-4-methylcoumarin (pH 8.5, 37°C, recombinant linked form mutant K117A) [Dengue virus type 2]; 0.04 mM for N-acetyl-Gly-Arg-Arg-7-amido-4-methylcoumarin (pH 8.5, 37°C, recombinant linked form mutant S75C) [Dengue virus type 2]; 0.04 mM for N-acetyl-Gly-Arg-Arg-7-amido-4-methylcoumarin (pH 8.5, 37°C, recombinant unlinked form mutant S75C/K117C) [Dengue virus type 2]; 0.04 mM for N-acetyl-Gly-Arg-Arg-7-amido-4-methylcoumarin (pH 8.5, 37°C, recombinant unlinked form wild-type enzyme) [Dengue virus type 2]; 0.05 mM for N-acetyl-Gly-Arg-Arg-7-amido-4-methylcoumarin (pH 8.5, 37°C, recombinant linked form mutant K117C) [Dengue virus type 2]; 0.05 mM for N-acetyl-Gly-Arg-Arg-7-amido-4-methylcoumarin (pH 8.5, 37°C, recombinant linked form mutant K117R) [Dengue virus type 2]; 0.05 mM for N-acetyl-Gly-Arg-Arg-7-amido-4-methylcoumarin (pH 8.5, 37°C, recombinant unlinked form mutant A125C/V162C) [Dengue virus type 2]; 0.05 mM for N-acetyl-Gly-Arg-Arg-7-amido-4-methylcoumarin (pH 8.5, 37°C, recombinant unlinked form mutant I73C/P106C) [Dengue virus type 2]; 0.07 mM for N-acetyl-Gly-Arg-Arg-7-amido-4-methylcoumarin (pH 8.5, 37°C, recombinant linked form wild-type enzyme) [Dengue virus type 2]; 0.08 mM for N-acetyl-Gly-Arg-Arg-7-amido-4-methylcoumarin (pH 8.5, 37°C, recombinant unlinked form mutant K117A) [Dengue virus type 2]
kcat: 0.006 s-1 for N-acetyl-Gly-Arg-Arg-7-amido-4-methylcoumarin (pH 8.5, 37°C, recombinant linked form mutant K117A) [Dengue virus type 2]; 0.01 s-1 for N-acetyl-Gly-Arg-Arg-7-amido-4-methylcoumarin (pH 8.5, 37°C, recombinant unlinked form mutant A125C/V162C) [Dengue virus type 2]; 0.02 s-1 for N-acetyl-Gly-Arg-Arg-7-amido-4-methylcoumarin (pH 8.5, 37°C, recombinant linked form mutant A125C/V162C) [Dengue virus type 2]; 0.02 s-1 for N-acetyl-Gly-Arg-Arg-7-amido-4-methylcoumarin (pH 8.5, 37°C, recombinant linked form mutant K117C) [Dengue virus type 2]; 0.02 s-1 for N-acetyl-Gly-Arg-Arg-7-amido-4-methylcoumarin (pH 8.5, 37°C, recombinant linked form mutant S75C/K117C) [Dengue virus type 2]; 0.03 s-1 for N-acetyl-Gly-Arg-Arg-7-amido-4-methylcoumarin (pH 8.5, 37°C, recombinant linked form mutant I73C/P106C) [Dengue virus type 2]; 0.04 s-1 for N-acetyl-Gly-Arg-Arg-7-amido-4-methylcoumarin (pH 8.5, 37°C, recombinant linked form mutant K117R) [Dengue virus type 2]; 0.05 s-1 for N-acetyl-Gly-Arg-Arg-7-amido-4-methylcoumarin (pH 8.5, 37°C, recombinant linked form mutant S75C) [Dengue virus type 2]; 0.05 s-1 for N-acetyl-Gly-Arg-Arg-7-amido-4-methylcoumarin (pH 8.5, 37°C, recombinant linked form wild-type enzyme) [Dengue virus type 2]; 0.05 s-1 for N-acetyl-Gly-Arg-Arg-7-amido-4-methylcoumarin (pH 8.5, 37°C, recombinant unlinked form mutant K117A) [Dengue virus type 2]; 0.07 s-1 for N-acetyl-Gly-Arg-Arg-7-amido-4-methylcoumarin (pH 8.5, 37°C, recombinant unlinked form mutant S75C/K117C) [Dengue virus type 2]; 0.08 s-1 for N-acetyl-Gly-Arg-Arg-7-amido-4-methylcoumarin (pH 8.5, 37°C, recombinant unlinked form mutant I73C/P106C) [Dengue virus type 2]; 0.09 s-1 for N-acetyl-Gly-Arg-Arg-7-amido-4-methylcoumarin (pH 8.5, 37°C, recombinant unlinked form wild-type enzyme) [Dengue virus type 2]
kcat/KM: 0.44 mM-1 s-1 for N-acetyl-Gly-Arg-Arg-7-amido-4-methylcoumarin (pH 8.5, 37°C, recombinant unlinked form wild-type enzyme) [Dengue virus type 2]; 0.57 mM-1 s-1 for N-acetyl-Gly-Arg-Arg-7-amido-4-methylcoumarin (pH 8.5, 37°C, recombinant unlinked form mutant S75C/K117C) [Dengue virus type 2]; 0.625 mM-1 s-1 for N-acetyl-Gly-Arg-Arg-7-amido-4-methylcoumarin (pH 8.5, 37°C, recombinant unlinked form mutant I73C/P106C) [Dengue virus type 2]; 0.71 mM-1 s-1 for N-acetyl-Gly-Arg-Arg-7-amido-4-methylcoumarin (pH 8.5, 37°C, recombinant linked form wild-type enzyme) [Dengue virus type 2]; 0.8 mM-1 s-1 for N-acetyl-Gly-Arg-Arg-7-amido-4-methylcoumarin (pH 8.5, 37°C, recombinant linked form mutant S75C) [Dengue virus type 2]; 1.25 mM-1 s-1 for N-acetyl-Gly-Arg-Arg-7-amido-4-methylcoumarin (pH 8.5, 37°C, recombinant linked form mutant K117R) [Dengue virus type 2]; 1.33 mM-1 s-1 for N-acetyl-Gly-Arg-Arg-7-amido-4-methylcoumarin (pH 8.5, 37°C, recombinant linked form mutant I73C/P106C) [Dengue virus type 2]; 1.5 mM-1 s-1 for N-acetyl-Gly-Arg-Arg-7-amido-4-methylcoumarin (pH 8.5, 37°C, recombinant linked form mutant A125C/V162C) [Dengue virus type 2]; 1.5 mM-1 s-1 for N-acetyl-Gly-Arg-Arg-7-amido-4-methylcoumarin (pH 8.5, 37°C, recombinant linked form mutant S75C/K117C) [Dengue virus type 2]; 1.6 mM-1 s-1 for N-acetyl-Gly-Arg-Arg-7-amido-4-methylcoumarin (pH 8.5, 37°C, recombinant unlinked form mutant K117A) [Dengue virus type 2]; 2.5 mM-1 s-1 for N-acetyl-Gly-Arg-Arg-7-amido-4-methylcoumarin (pH 8.5, 37°C, recombinant linked form mutant K117C) [Dengue virus type 2]; 5 mM-1 s-1 for N-acetyl-Gly-Arg-Arg-7-amido-4-methylcoumarin (pH 8.5, 37°C, recombinant unlinked form mutant A125C/V162C) [Dengue virus type 2]; 6.67 mM-1 s-1 for N-acetyl-Gly-Arg-Arg-7-amido-4-methylcoumarin (pH 8.5, 37°C, recombinant linked form mutant K117A) [Dengue virus type 2]
Function: the protease is a two-component system such that a portion of NS2B in addition to the protease portion of NS3 is also required for proteolytic activity. The enzymatic activity appears to be dependent on the movement of NS2B and may rely on the flexibility of the protease core. Locking the enzyme into the closed conformation dramatically increases the activity, strongly suggesting that the closed conformation is the active conformation. The observed resting state of the enzyme depends largely on the construct used to express the NS2B-NS3pro complex. In an unlinked construct, in which the NS2B and NS3 regions exist as independent, co-expressed polypeptides, the enzyme rests predominantly in a closed, active conformation. In contrast, in a linked construct, in which NS2B and NS3 are attached by a nine-amino acid linker, NS2B-NS3pro adopts a more relaxed, alternative conformation. Nevertheless, even the unlinked construct samples both the closed and other alternative conformations. 4-(2-Aminoethyl)benzenesulfonyl fluoride (AEBSF) induction of the closed conformation. Structure-function analysis, overview [Dengue virus type 2]; physiological function (enzyme NS2B-NS3pro has a critical role in polyprotein maturation and viral infectivity) [Dengue virus type 2]

Enzyme: EC 3.4.21.91: Flavivirin.
Hill 2018, Names used: NS2B-NS3 protease
Luo 2015, Protein: P29990 (DENV2) [Dengue virus type 2, Dengue virus type 2 Thailand/16681/1984]; pol (Q6YMS3) (genome polyprotein; DENV3) [Dengue virus type 3, Dengue virus type 3 Martinique/1243/1999]; Q2YHF0 (genome polyprotein; DENV4) [Dengue virus type 4, Dengue virus type 4 Thailand/0348/1991]; P17763 (genome polyprotein; DENV1) [dengue virus type I, dengue virus type I Nauru/West Pac/1974]; P27395 (genome polyprotein; JEV) [Japanese encephalitis virus, Japanese encephalitis virus SA-14]; Q32ZD5 (genome polyprotein; KOKV) [Kokobera virus]; P14335 (genome polyprotein) [Kunjin virus, Kunjin virus MRM61C]; P05769 (genome polyprotein; MVEV) [Murray Valley encephalitis virus, Murray Valley encephalitis virus MVE-1-51]; P06935 (genome polyprotein; WNV) [West Nile virus]; P03314 (YFV) [Yellow fever virus, Yellow fever virus 17D vaccine]
Luo 2015, Names used: NS2B-NS3 protease-helicase [Japanese encephalitis virus, Dengue virus type 4, Yellow fever virus, West Nile virus, Murray Valley encephalitis virus, Kunjin virus, Dengue virus type 2, dengue virus type I, Dengue virus type 3, Kokobera virus]
Rut 2017, Protein: A0A024B7W1 (ZIKV)
Rut 2017, Names used: NS2B-NS3 protease
Shiryaev 2017, Protein: A0A024B7W1 (ZIKV)
Shiryaev 2017, Names used: NS2B-NS3 protease; two-component NS2B-NS3 protease; ZIKV protease
Zhu 2015, Protein: DENV2
Zhu 2015, Names used: dengue virus NS2B-NS3 protease; NS2B-NS3 protease; NS2B-NS3p
Aguilera-Pesantes 2017, Protein: Q5UB51 (Q5UB51: DENV-3; Singapore/8120/1995 Q5UB51 DENV-3)
Aguilera-Pesantes 2017, Names used: Dengue NS2b-NS3 protease; NS2b-NS3-protease
Kuiper 2017, Protein: A0A384KRS4 (genome polyprotein; ZIKV, the ZIKV isolate is from Puerto Rico, which stems from the Asian lineage and is relevant to the 2015-2016 outbreak in North and South America) [Zika virus, Zika virus Puerto Rico isolate]
Kuiper 2017, Names used: NS2B/NS3 protease [Zika virus]; ZIKV NS2B/NS3 protease [Zika virus]
Balajee 2016, Names used: NS2B/NS3 complex; NS2B/NS3 protease
Hill 2019, Protein: P29990 (DENV-2) [Dengue virus type 2, Dengue virus type 2 Thailand/16681/1984]